EC 3.1.4.4: phospholipase D (BRENDA) (part 12 of 23)

IC50 (continued):
- 0.0039 mM for (1S,2S)-N-[2-[4-(2-oxo-2,3-dihydro-1H-benzimidazol-1-yl)piperidin-1-yl]ethyl]-2-phenylcyclopropanecarboxamide (isoform PLD2); Homo sapiens [Lewis 2009]
- 0.0039 mM for N-[(1S)-2-[4-(5-bromo-2-oxo-2,3-dihydro-1H-benzimidazol-1-yl)piperidin-1-yl]-1-methylethyl]naphthalene-2-carboxamide (isoform PLD2); Homo sapiens [Lewis 2009]
- 0.00425 mM for N-[2-(4-oxo-1-phenyl-1,3,8-triazaspiro[4.5]dec-8-yl)ethyl]-1,2,3,4-tetrahydronaphthalene-2-carboxamide (isoform PLD1); Homo sapiens [Lavieri 2009]
- 0.0047 mM for 4-(4-(2-(3-methoxyphenyl)benzo[b]thiophen-3-yl)phenoxy)-N,N-dimethylethan-1-amine (isofom PLD1, recombinant protein, pH 7.5, 37°C); Homo sapiens [Scott 2015]
- 0.00559 mM for N-[2-[1-(4-chlorophenyl)-4-oxo-1,3,8-triazaspiro[4.5]dec-8-yl]ethyl]-4-fluorobenzamide (isozyme PLD1, pH and temperature not specified in the publication); Homo sapiens [Lavieri 2010]
- 0.00567 mM for N-[2-[1-(4-chlorophenyl)-4-oxo-1,3,8-triazaspiro[4.5]dec-8-yl]ethyl]-4-fluorobenzamide (isozyme PLD2, pH and temperature not specified in the publication); Homo sapiens [Lavieri 2010]
- 0.00578 mM for N-[2-[1-(3,4-difluorophenyl)-4-oxo-1,3,8-triazaspiro[4.5]dec-8-yl]ethyl]-4-fluorobenzamide (isozyme PLD1, pH and temperature not specified in the publication); Homo sapiens [Lavieri 2010]
- 0.0059 mM for 4-amino-3-methoxy-N-[2-(4-oxo-1-phenyl-1,3,8-triazaspiro[4.5]dec-8-yl)ethyl]benzamide (isoform PLD1); Homo sapiens [Lavieri 2009]
- 0.0059 mM for N-[2-[1-(4-bromophenyl)-4-oxo-1,3,8-triazaspiro[4.5]dec-8-yl]ethyl]naphthalene-2-carboxamide (isozyme PLD1, pH and temperature not specified in the publication); Homo sapiens [Lavieri 2010]
- 0.0061 mM for desketoraloxifene (isoform PLD1, cellular assay, pH 7.5, 37°C); Homo sapiens [Scott 2015]
- 0.0064 mM for (1S,2S)-N-[(1S)-2-[4-(5-fluoro-2-oxo-2,3-dihydro-1H-benzimidazol-1-yl)piperidin-1-yl]-1-methylethyl]-2-phenylcyclopropanecarboxamide (isoform PLD2); Homo sapiens [Lewis 2009]
- 0.0067 mM for 4-fluoro-N-[2-[1-(3-fluorophenyl)-4-oxo-1,3,8-triazaspiro[4.5]dec-8-yl]ethyl]benzamide (isozyme PLD2, pH and temperature not specified in the publication); Homo sapiens [Lavieri 2010]
- 0.0071 mM for 4-(4-(2-(3-methoxyphenyl)benzo[b]thiophen-3-yl)phenoxy)-N,N-dimethylethan-1-amine (isofom PLD2, recombinant protein, pH 7.5, 37°C); Homo sapiens [Scott 2015]
- 0.0075 mM for 4-(4-(2-(3-methoxyphenyl)benzo[b]thiophen-3-yl)phenoxy)-N,N-dimethylethan-1-amine (monomeric substrate, pH 7.5, 37°C); Pseudomonas aeruginosa [Scott 2015]
- 0.0078 mM for NaAlF4 (pH 5.5, 37°C); Brassica juncea var. juncea [Khatoon 2015]
- 0.008 mM for N-[2-[1-(4-bromophenyl)-4-oxo-1,3,8-triazaspiro[4.5]dec-8-yl]ethyl]-4-fluorobenzamide (isozyme PLD2, pH and temperature not specified in the publication); Homo sapiens [Lavieri 2010]
- 0.0099 mM for desketoraloxifene (substrate presented in liposome, pH 7.5, 37°C); Pseudomonas aeruginosa [Scott 2015]
- 0.01 mM for 4-fluoro-N-[(1S)-2-[4-(4-fluoro-2-oxo-2,3-dihydro-1H-benzimidazol-1-yl)piperidin-1-yl]-1-methylethyl]benzamide (isoform PLD2); Homo sapiens [Lewis 2009]
- 0.01 mM for N-[2-[1-(4-bromophenyl)-4-oxo-1,3,8-triazaspiro[4.5]dec-8-yl]ethyl]-4-fluorobenzamide (isozyme PLD1, pH and temperature not specified in the publication); Homo sapiens [Lavieri 2010]
- 0.012 mM for 4-chloro-N-[(1S)-2-[4-(4-fluoro-2-oxo-2,3-dihydro-1H-benzimidazol-1-yl)piperidin-1-yl]-1-methylethyl]benzamide (isoform PLD2); Homo sapiens [Lewis 2009]
- 0.012 mM for 4-fluoro-N-[2-[1-(3-fluorophenyl)-4-oxo-1,3,8-triazaspiro[4.5]dec-8-yl]ethyl]benzamide (isozyme PLD1, pH and temperature not specified in the publication); Homo sapiens [Lavieri 2010]
- 0.013 mM for N-[(1S)-2-[4-(4-fluoro-2-oxo-2,3-dihydro-1H-benzimidazol-1-yl)piperidin-1-yl]-1-methylethyl]naphthalene-2-carboxamide (isoform PLD2); Homo sapiens [Lewis 2009]
- 0.014 mM for 3,4-difluoro-N-[(1S)-2-[4-(4-fluoro-2-oxo-2,3-dihydro-1H-benzimidazol-1-yl)piperidin-1-yl]-1-methylethyl]benzamide (isoform PLD2); Homo sapiens [Lewis 2009]
- 0.014 mM for 4-fluoro-N-[2-[1-(4-fluorophenyl)-4-oxo-1,3,8-triazaspiro[4.5]dec-8-yl]ethyl]benzamide (isozyme PLD1, pH and temperature not specified in the publication); Homo sapiens [Lavieri 2010]
- 0.0161 mM for 4-(4-(2-(3-methoxyphenyl)benzo[b]thiophen-3-yl)phenoxy)-N,N-dimethylethan-1-amine (substrate presented in liposome, pH 7.5, 37°C); Pseudomonas aeruginosa [Scott 2015]
- 0.02 mM for (1S,2S)-N-[(1S)-2-[4-(4-fluoro-2-oxo-2,3-dihydro-1H-benzimidazol-1-yl)piperidin-1-yl]-1-methylethyl]-2-phenylcyclopropanecarboxamide (isoform PLD2); Homo sapiens [Lewis 2009]
- 0.02 mM for (1S,2S)-N-[2-(4-oxo-1-phenyl-1,3,8-triazaspiro[4.5]dec-8-yl)ethyl]-2-phenylcyclopropanecarboxamide (isoform PLD1); Homo sapiens [Lavieri 2009]
- 0.02 mM for (1S,2S)-N-[2-(4-oxo-1-phenyl-1,3,8-triazaspiro[4.5]dec-8-yl)ethyl]-2-phenylcyclopropanecarboxamide (isoform PLD2); Homo sapiens [Lavieri 2009]
- 0.02 mM for 4-(4-(2-(3-methoxyphenyl)benzo[b]thiophen-3-yl)phenoxy)-N,N-dimethylethan-1-amine (isofom PLD2, cellular assay, pH 7.5, 37°C); Homo sapiens [Scott 2015]
- 0.02 mM for N-[2-(4-oxo-1-phenyl-1,3,8-triazaspiro[4.5]dec-8-yl)ethyl]quinoxaline-2-carboxamide (isoform PLD1); Homo sapiens [Lavieri 2009]
- 0.02 mM for N-[2-(4-oxo-1-phenyl-1,3,8-triazaspiro[4.5]dec-8-yl)ethyl]quinoxaline-2-carboxamide (isoform PLD2); Homo sapiens [Lavieri 2009]
- 0.027 mM for 3-methyl-N-[(1S)-1-methyl-2-(4-oxo-1-phenyl-1,3,8-triazaspiro[4.5]dec-8-yl)ethyl]benzamide (isoform PLD2); Homo sapiens [Lavieri 2009]
- 0.03 mM for (1S,2S)-N-[(1S)-1-methyl-2-(4-oxo-1-phenyl-1,3,8-triazaspiro[4.5]dec-8-yl)ethyl]-2-phenylcyclopropanecarboxamide (isoform PLD2); Homo sapiens [Lavieri 2009]
- 0.033 mM for Na3VO4 (pH 5.5, 37°C); Brassica juncea var. juncea [Khatoon 2015]

KM:
- KM-value for phosphatidylcholine (unstimulated) is 33mol%, full-length enzyme; Rattus norvegicus [Henage 2006]
- Km-values of chimeric enzymes; Streptomyces septatus [Uesugi 2005]
- 0.0015 mM for dioleoyl-phosphatidylcholine (wild type enzyme, in sodium acetate buffer (50 mM, pH 5.6), at 37°C); Streptomyces antibioticus [Masayama 2008]
- 0.0015 mM for phosphatidylcholine (wild type enzyme, in sodium acetate buffer (50 mM, pH 5.6), at 37°C); Streptomyces antibioticus [Masayama 2009]
- 0.0029 mM for N-palmitoyl-phosphatidylethanolamine (mutant D389N, 37°C, pH 7.4, presence of 10 mM MgCl2); Homo sapiens [Wang 2006]
- 0.0029 mM for N-palmitoyl-phosphatidylethanolamine (mutant DELTAN55, 37°C, pH 7.4, presence of 10 mM MgCl2); Rattus norvegicus [Wang 2006]
- 0.003 mM for dioleoyl-phosphatidylcholine (mutant enzyme 187F/191R/385Y, in sodium acetate buffer (50 mM, pH 5.6), at 37°C); Streptomyces antibioticus [Masayama 2008]
- 0.0036 mM for N-palmitoyl-phosphatidylethanolamine (mutant 387stop, 37°C, pH 7.4, presence of 10 mM MgCl2); Rattus norvegicus [Wang 2006]
- 0.0037 mM for N-palmitoyl-phosphatidylethanolamine (mutant S152A, 37°C, pH 7.4, presence of 10 mM MgCl2); Homo sapiens [Wang 2006]
- 0.0042 mM for N-palmitoyl-phosphatidylethanolamine (mutant C237S, 37°C, pH 7.4, presence of 10 mM MgCl2); Rattus norvegicus [Wang 2006]
- 0.0043 mM for N-palmitoyl-phosphatidylethanolamine (mutant C222S, 37°C, pH 7.4, presence of 10 mM MgCl2); Rattus norvegicus [Wang 2006]
- 0.0043 mM for phosphatidylcholine (mutant enzyme 187H/191Y/385R, in sodium acetate buffer (50 mM, pH 5.6), at 37°C); Streptomyces antibioticus [Masayama 2009]
- 0.0043 mM for phosphatidylcholine (mutant enzyme 187T/191Y/385R, in sodium acetate buffer (50 mM, pH 5.6), at 37°C); Streptomyces antibioticus [Masayama 2009]
- 0.0045 mM for N-palmitoyl-phosphatidylethanolamine (mutant C288S, 37°C, pH 7.4, presence of 10 mM MgCl2); Rattus norvegicus [Wang 2006]
- 0.0046 mM for N-palmitoyl-phosphatidylethanolamine (wild-type, 37°C, pH 7.4, presence of 10 mM MgCl2); Homo sapiens [Wang 2006]
- 0.0047 mM for N-palmitoyl-phosphatidylethanolamine (mutant C170S, 37°C, pH 7.4, presence of 10 mM MgCl2); Rattus norvegicus [Wang 2006]
- 0.0047 mM for N-palmitoyl-phosphatidylethanolamine (wild-type, 37°C, pH 7.4, presence of 10 mM MgCl2); Rattus norvegicus [Wang 2006]
- 0.0059 mM for N-palmitoyl-phosphatidylethanolamine (wild-type, 37°C, pH 7.4); Rattus norvegicus [Wang 2006]
- 0.0061 mM for N-palmitoyl-phosphatidylethanolamine (mutant C255S, 37°C, pH 7.4, presence of 10 mM MgCl2); Rattus norvegicus [Wang 2006]
- 0.008 mM for N-palmitoyl-phosphatidylethanolamine (pH 7.5, 37°C, in presence of Cacl2); Rattus norvegicus [Ueda 2001]
- 0.0143 mM for N-palmitoyl-phosphatidylethanolamine (mutant C224S, 37°C, pH 7.4, presence of 10 mM MgCl2); Rattus norvegicus [Wang 2006]
- 0.0211 mM for N-palmitoyl-phosphatidylethanolamine (mutant H331N, 37°C, pH 7.4, presence of 10 mM MgCl2); Rattus norvegicus [Wang 2006]
- 0.045 mM for N-palmitoyl-phosphatidylethanolamine (pH 7.5, 37°C, in presence of Triton X-100); Rattus norvegicus [Ueda 2001]
- 0.0513 mM for L-alpha-lysophosphatidylcholine (pH 5.0, 37°C); Streptomyces sp. NA684 [Matsumoto 2015]
- 0.072 mM for phosphatidylcholine (in presence of 10 mM CaCl2, 4 mM deoxycholate); Arachis hypogaea [Nakazawa 2006]
- 0.075 mM for phosphatidyl-p-nitrophenol (pH 5.5, hydrolysis); Streptomyces septatus [Uesugi 2005]
- 0.16 mM for 1,2-dibutyl-sn-glycero-3-phosphocholine (pH 7.5, in presence of 5 mM Ca2+); Streptomyces chromofuscus [Yang 2003]
- 0.2 mM for dibutyroylphosphatidylcholine (reaction with PLD37/18); Streptomyces chromofuscus [Yang 2004]
- 0.23 mM for diheptanoylphosphatidylcholine (reaction with PLD37/18); Streptomyces chromofuscus [Yang 2004]
- 0.271 mM for 1-palmitoyl-2-oleoyl-sn-glycero-3-phosphocholine (pH 5.0, 37°C); Streptomyces sp. NA684 [Matsumoto 2015]
- 0.29 mM for phosphatidylcholine; Oryza sativa [Ueki 1995]
- 0.4 mM for phosphatidylcholine; Homo sapiens [Vinggaard 1995]
- 0.51 mM for phosphatidylcholine (transphosphaditylation in presence of 400 mM ethanol); Bos taurus [Salvador 1998]
- 0.56 mM for sphingomyelin; Streptomyces chromofuscus [Imamura 1979]
- 0.6 mM for bis(p-nitrophenyl)phosphate (pH 8.0, 0.065 mM Ca2+); Streptomyces chromofuscus [El Kirat 2002]
- 0.6 mM for phosphatidylcholine (Vmax: 650 micromol/min/mg); Streptomyces olivochromogenes [Simkhada 2009b]
- 0.7 mM for phosphatidylcholine (in the presence of Triton X-100); Actinomadura sp. [Kokusho 1987]
- 0.75 mM for phosphatidylcholine; Rattus norvegicus, Vigna radiata [Taki 1981, Herman 1980, Taki 1979]
- 0.78 mM for dipalmitoylphosphatidylcholine; Rattus norvegicus [Taki 1981, Taki 1979]
- 0.8 mM for phosphatidylcholine; Sus scrofa [Okamura 1994]
- 0.91 mM for phosphatidylethanolamine; Rattus norvegicus [Taki 1981, Taki 1979]
- 0.95 mM for phosphatidylcholine (pH 8.0, 60°C); Streptomyces tendae [Mander 2009]
- 1 mM for lysophosphatidylcholine (at 4 mM Ca2+); Brassica oleracea var. capitata [Virto 2000]
- 1-4 mM for phosphatidylcholine (depends on SDS); Brassica napus [Novotna 1999]
- 1.07 mM for lysophosphatidylcholine (in the presence of Triton X-100); Actinomadura sp. [Kokusho 1987]
- 1.16 mM for phosphatidyl-p-nitrophenol (pH 5.5, transphosphatidylation); Streptomyces septatus [Uesugi 2005]
- 1.16 mM for phosphatidylcholine (pH 6.0, 45°C); Streptomyces sp. [Simkhada 2009a]
- 1.43 mM for phosphatidylcholine; Streptomyces chromofuscus [Imamura 1979]
- 1.5 mM for dioleoyl-phosphatidylcholine (wild-type, Vmax: 4700 micromol/min/mg); Streptomyces antibioticus [Masayama 2008]
- 1.6 mM for phosphatidylcholine; Glycine max [Abousalham 1993]
- 1.67 mM for lysophosphatidylcholine; Streptomyces chromofuscus [Imamura 1979]
- 1.84 mM for phosphatidylcholine (pH 5.5, 37°C); Brassica juncea var. juncea [Khatoon 2015]
- 2.2 mM for phosphatidylcholine; Arachis hypogaea [Tzur 1972]
- 2.5 mM for phosphatidylcholine (transphosphaditylation in presence of methanol); Arachis hypogaea [Tzur 1972]
- 2.64 mM for dihexanoylphosphatidylcholine; Brassica oleracea [Allgyer 1979]
- 202 mM for ethanol; Bos taurus [Salvador 1998]
- 3 mM for dioleoyl-phosphatidylcholine (mutant W187F/Y191R, Vmax: 1.8 micromol/min/mg); Streptomyces antibioticus [Masayama 2008]
- 3 mM for lysophosphatidylcholine (at 40 mM Ca2+); Brassica oleracea var. capitata [Virto 2000]
- 388 mM for glycerol (transphosphatidylation); Brassica oleracea var. capitata [Virto 2000]
- 4 mM for phosphatidylethanolamine; Streptomyces hachijoensis [Okawa 1974]
- 9.5 mM for p-Nitrophenylphosphorylcholine (pH 7.0, 25°C); Daucus carota [Sharma 2001]

kcat:
- turnover-numbers of chimeric enzymes; Streptomyces septatus [Uesugi 2005]
- 0.067 s-1 for phosphatidylcholine (unstimulated full lenth enzyme); Rattus norvegicus [Henage 2006]
- 0.08 s-1 for phosphatidylcholine (N-terminally truncated enzyme PLD1, stimulated by PKCalpha); Rattus norvegicus [Henage 2006]
- 0.1 s-1 for phosphatidylcholine (N-terminally truncated enzyme PLD1, stimulated by Cdc42); Rattus norvegicus [Henage 2006]
- 0.1 s-1 for phosphatidylcholine (N-terminally truncated enzyme PLD1, stimulated by PKCalpha + Rac1); Rattus norvegicus [Henage 2006]
- 0.1 s-1 for phosphatidylcholine (N-terminally truncated enzyme PLD1, stimulated by PKCalpha + RhoA); Rattus norvegicus [Henage 2006]
- 0.1 s-1 for phosphatidylcholine (N-terminally truncated enzyme PLD1, unstimulated); Rattus norvegicus [Henage 2006]
- 0.117 s-1 for phosphatidylcholine (N-terminally truncated enzyme PLD1, stimulated by PKCalpha + Cdc42); Rattus norvegicus [Henage 2006]
- 0.13 s-1 for phosphatidylcholine (N-terminally truncated enzyme PLD1, stimulated by Rac1); Rattus norvegicus [Henage 2006]
- 0.17 s-1 for phosphatidylcholine (N-terminally truncated enzyme PLD1, stimulated by RhoA); Rattus norvegicus [Henage 2006]
- 0.18 s-1 for phosphatidylcholine (full length enzyme stimulated by RhoA); Rattus norvegicus [Henage 2006]
- 0.27 s-1 for phosphatidylcholine (full length enzyme stimulated by Arf-1); Rattus norvegicus [Henage 2006]
- 0.37 s-1 for phosphatidylcholine (N-terminally truncated enzyme PLD1, stimulated by Arf-1); Rattus norvegicus [Henage 2006]
- 0.37 s-1 for phosphatidylcholine (N-terminally truncated enzyme PLD1, stimulated by Arf-1 + Cdc42); Rattus norvegicus [Henage 2006]
- 0.37 s-1 for phosphatidylcholine (N-terminally truncated enzyme PLD1, stimulated by Arf-1 + Rac1); Rattus norvegicus [Henage 2006]
- 0.43 s-1 for phosphatidylcholine (N-terminally truncated enzyme PLD1, stimulated by Arf1 + PKCalpha); Rattus norvegicus [Henage 2006]
- 0.45 s-1 for phosphatidylcholine (N-terminally truncated enzyme PLD1, stimulated by Arf1 + RhoA); Rattus norvegicus [Henage 2006]
- 0.93 s-1 for phosphatidylcholine (full length enzyme stimulated by PKCalpha); Rattus norvegicus [Henage 2006]
- 174.8 s-1 for phosphatidyl-p-nitrophenol (pH 5.5, transphosphatidylation); Streptomyces septatus [Uesugi 2005]
- 243 s-1 for L-alpha-lysophosphatidylcholine (pH 5.0, 37°C); Streptomyces sp. NA684 [Matsumoto 2015]
- 4000 s-1 for 1-palmitoyl-2-oleoyl-sn-glycero-3-phosphocholine (pH 5.0, 37°C); Streptomyces sp. NA684 [Matsumoto 2015]
- 68.8 s-1 for phosphatidyl-p-nitrophenol (pH 5.5, hydrolysis); Streptomyces septatus [Uesugi 2005]

kcat/KM:
- 14800 mM-1 s-1 for 1-palmitoyl-2-oleoyl-sn-glycero-3-phosphocholine (pH 5.0, 37°C); Streptomyces sp. NA684 [Matsumoto 2015]
- 4740 mM-1 s-1 for L-alpha-lysophosphatidylcholine (pH 5.0, 37°C); Streptomyces sp. NA684 [Matsumoto 2015]

Specific activity:
- PLD transphosphatidylation activity at different conditions, overview; Bos taurus [Steinhour 2008]
- PLD transphosphatidylation activity, overview; Mus musculus [Yoon 2009]
- hydrolysis rate of various phospholipids, and conversion rates and selectivity of the various phospholipid-producing-transphosphatidylation reactions of the culture supernatants from selected strains, overview; Actinobacteria [Nakazawa 2009]
- quantification of transphosphatidylation activity of PLD in glial cells, overview; Rattus norvegicus [Brandenburg 2008]
- the purified native enzyme shows a specific activity of 18 U/ml; Streptomyces tendae [Mander 2009]
- wild-type protein shows nearly the same enzymatic activity as the recombinant protein produced in Escherichia coli; Streptomyces sp. [Lee 2009a]
- 0.00031 µmol/min/mg (isoform PLDdelta, cytosolic fraction, presence of 0.1 mM Ca2+ and 0.6 mM oleate); Brassica napus [Profotova 2006]
- 0.0005 µmol/min/mg (partially purified enzyme, pH 7.4, 30°C); Capsella bursa-pastoris [Tanaka 2013]
- 0.0008 µmol/min/mg (isoform PLDdelta, microsomal fraction, presence of 0.1 mM Ca2+ and 0.6 mM oleate); Brassica napus [Profotova 2006]
- 0.0011 µmol/min/mg (partially purified enzyme, pH 7.4, 30°C); Arabidopsis thaliana [Tanaka 2013]
- 0.002 µmol/min/mg; Rattus norvegicus [Taki 1981]
- 0.006 µmol/min/mg (transphosphatidylation reaction, substrate: 2-[bis(2-hydroxyethyl)imino]-2-(hydroxymethyl)-1,3-propanediol, specific activity of hydrolysis reaction: 0.029 micromol/min/mg); Brassica oleracea [Dippe 2008]
- 0.0204-0.0233 µmol/min/mg (transphosphatidylation activities of mutant enzmes, pH 5.6, 30°C); Streptomyces antibioticus [Damnjanovic 2012]
- 0.03-0.04 µmol/min/mg (partially purifed enzyme, pH 7.4, 30°C); Brassica oleracea [Tanaka 2013]
- 0.076 µmol/min/mg (pH 7.8, 25°C, presence of 50% methanol); Shewanella sp. [Tsuruta 2007]
- 0.1 µmol/min/mg (isoform PLDalpha, cytosolic fraction, presence of 120 mM Ca2+ and 10 mM sodium dodecylsulfate); Brassica napus [Profotova 2006]
- 0.15 µmol/min/mg (isoform PLDalpha, microsomal fraction, presence of 120 mM Ca2+ and 10 mM sodium dodecylsulfate); Brassica napus [Profotova 2006]
- 0.21 µmol/min/mg (initial rate of transphosphatidylation, acceptor alcohol: D-Ser); Brassica oleracea var. capitata [Dippe 2009a]
- 0.456 µmol/min/mg; Papaver somniferum [Lerchner 2005]
- 0.5 µmol/min/mg; Papaver somniferum [Lerchner 2005]
- 0.66 µmol/min/mg; Citrus sinensis [Witt 1987]
- 1.1 µmol/min/mg; Brassica oleracea [Yang 1969]
- 1.88 µmol/min/mg (initial rate of transphosphatidylation, acceptor alcohol: L-Ser); Brassica oleracea var. capitata [Dippe 2009a]
- 11.92 µmol/min/mg (free enzyme, pH 5.5, temperature not specified in the publication); Streptomyces sp. [Li 2018]
- 117.8 µmol/min/mg (substrate phosphatidylethanolamine, pH 5.5, 37°C); Brassica juncea var. juncea [Khatoon 2015]
- 124 µmol/min/mg (transphosphatidylation reaction, substrate: tris(hydroxymethyl)-aminomethane, specific activity of hydrolysis reaction: value below 5 micromol/min/mg); Streptomyces sp. [Dippe 2008]
- 13 µmol/min/mg (pH 7.5, in presence of 5 mM Ca2+); Streptomyces chromofuscus [Yang 2003]
- 1345 µmol/min/mg (substrate oleoylphosphatidylethanolamine, pH 7.5, 37°C); Pseudomonas aeruginosa [Spencer 2015]
- 1437 µmol/min/mg; Streptomyces antibioticus [Shimbo 1993]
- 1492 µmol/min/mg; Brassica oleracea [Abousalham 1995]
- 166.9 µmol/min/mg (bio-imprinted immobilized enzyme, pH 6.0, temperature not specified in the publication); Streptomyces sp. [Li 2018]
- 168.5 µmol/min/mg (pH 5.5, 37°C, crude extract of seed); Brassica juncea [Khatoon 2007]
- 17000 µmol/min/mg (pH 7.5, 37°C); Rattus norvegicus [Ueda 2001]
- 193.7 µmol/min/mg; Arachis hypogaea [Nakazawa 2006]
- 2.016 µmol/min/mg (37°C, pH 7.4, presence of 10 mM MgCl2, substrate N-palmitoyl-phosphatidylethanolamine); Rattus norvegicus [Wang 2006]
- 2.28 µmol/min/mg (transphosphatidylation reaction, substrate: tris(hydroxymethyl)-aminomethane, specific activity of hydrolysis reaction: 0.90 micromol/min/mg); Brassica oleracea [Dippe 2008]
- 2.4 µmol/min/mg (37°C, pH 7.4, presence of 10 mM MgCl2, substrate N-lauroyl-phosphatidylethanolamine); Rattus norvegicus [Wang 2006]
- 223.5 µmol/min/mg (transphosphatidylation reaction, substrate: ethanolamine, specific activity of hydrolysis reaction: value below 5 micromol/min/mg); Streptomyces sp. [Dippe 2008]
- 234 µmol/min/mg; Arachis hypogaea [Tzur 1972]
- 25 µmol/min/mg (pH 8.0); Vigna unguiculata [El Maarouf 2000]
- 253.8 µmol/min/mg (substrate phosphatidylcholine, pH 5.5, 37°C); Brassica juncea var. juncea [Khatoon 2015]
- 27 µmol/min/mg (pH 8.0, 37°C); Vigna unguiculata [Ben Ali 2007]
- 2871 µmol/min/mg (substrate dioleoylphosphatidylethanolamine, pH 7.5, 37°C); Pseudomonas aeruginosa [Spencer 2015]
- 3.67 µmol/min/mg; Sus scrofa [Okamura 1994]
- 30 µmol/min/mg (pH 8.0, 55°C); Streptomyces sp. [Simkhada 2007]
- 374.3 µmol/min/mg (purified PLD103, pH 7.5, 37°C); Streptomyces racemochromogenes [Nakazawa 2010]
- 38.5 µmol/min/mg (transphosphatidylation reaction, substrate: 2-[bis(2-hydroxyethyl)imino]-2-(hydroxymethyl)-1,3-propanediol, specific activity of hydrolysis reaction: 22 micromol/min/mg); Streptomyces sp. [Dippe 2008]
- 380.3 µmol/min/mg (transphosphatidylation reaction, substrate: diethanolamine, specific activity of hydrolysis reaction: value below 5 micromol/min/mg); Streptomyces sp. [Dippe 2008]
- 4.08 µmol/min/mg (transphosphatidylation reaction, substrate: triethanolamine, specific activity of hydrolysis reaction: 5.68 micromol/min/mg); Brassica oleracea [Dippe 2008]
- 4.2 µmol/min/mg (substrate lysophosphatidylcholine); Streptomyces sp. PMF [Morasso 2009]
- 410.1 µmol/min/mg (transphosphatidylation reaction, substrate: triethanolamine, specific activity of hydrolysis reaction: value below 5 micromol/min/mg); Streptomyces sp. [Dippe 2008]
- 43.6 µmol/min/mg (substrate phosphatidylglycerol, pH 5.5, 37°C); Brassica juncea var. juncea [Khatoon 2015]
- 468 µmol/min/mg; Streptomyces cinnamoneus [Ogino 1999]
- 489.7 µmol/min/mg (transphosphatidylation reaction, substrate: serinol, specific activity of hydrolysis reaction: value below 5 micromol/min/mg); Streptomyces sp. [Dippe 2008]
- 59 µmol/min/mg (wild-type, pH 5.5, 30°C); Brassica oleracea [Stumpe 2007]
- 6.18 µmol/min/mg (transphosphatidylation reaction, substrate: diethanolamine, specific activity of hydrolysis reaction: 0.64 micromol/min/mg); Brassica oleracea [Dippe 2008]
- 6.3 µmol/min/mg (initial rate of hydrolysis, acceptor alcohol: L-Ser); Brassica oleracea var. capitata [Dippe 2009a]
- 60 µmol/min/mg (purified native enzyme, pH and temperature not specified in the publication); Helianthus annuus [Abdelkafi 2011]
- 688 µmol/min/mg; Actinomadura sp. [Kokusho 1987]
- 7.53 µmol/min/mg (transphosphatidylation reaction, substrate: serinol, specific activity of hydrolysis reaction: 0.83 micromol/min/mg); Brassica oleracea [Dippe 2008]
- 7.82 µmol/min/mg (initial rate of hydrolysis, acceptor alcohol: D-Ser); Brassica oleracea var. capitata [Dippe 2009a]
- 8.8 µmol/min/mg; Brassica oleracea [Allgyer 1979]
- 9.19 µmol/min/mg (transphosphatidylation reaction, substrate: ethanolamine, specific activity of hydrolysis reaction: 0.65 micromol/min/mg); Brassica oleracea [Dippe 2008]
- 933 µmol/min/mg (pH 7.0, 25°C); Daucus carota [Sharma 2001]

References:
[Yang 1969] Yang, S.F. Phospholipase D from savoy cabbage (1969), Methods Enzymol., 14, 208-210.
[Witt 1987] Witt, W.; Yelenosky, G.; Mayer, R.T. Purification of phospholipase D from citrus callus tissue (1987), Arch. Biochem. Biophys., 259, 164-170.
[Kokusho 1987] Kokusho, Y.; Kato, S.; Machida, H.; Iwasaki, S. Purification and properties of phospholipase D from Actinomadura sp.strain no.362 (1987), Agric. Biol. Chem., 51, 2515-2524.
[Taki 1981] Taki, T.; Kanfer, J.N. Phospholipase D from rat brain (1981), Methods Enzymol., 71, 746-750.
[Herman 1980] Herman, E.M.; Chrispeels, M.J. Characteristics and subcellular localization of phosphoplipase D and phosphatidic acid phosphatase in mung bean cotyledons (1980), Plant Physiol., 66, 1001-1007.
[Allgyer 1979] Allgyer, T.T.; Wells, M.A. Phospholipase D from savoy cabbage: purification and preliminary kinetic characterization (1979), Biochemistry, 18, 5348-5353.
[Taki 1979] Taki, T.; Kanfer, J.N. Partial purification and properties of a rat brain phospholipase (1979), J. Biol. Chem., 254, 9761-9765.
[Imamura 1979] Imamura, S.; Horiuti, Y. Purification of Streptomyces chromofuscus phospholipase D by hydrophobic affinity chromatography on palmitoyl cellulose (1979), J. Biochem., 85, 79-95.
[Okawa 1974] Okawa, Y.; Yamaguchi, T. Studies on phospholipases from Streptomyces (1974), J. Biochem., 78, 363-372.
[Tzur 1972] Tzur, R.; Shapiro, B. Purification of phospholipase D from peanuts (1972), Biochim. Biophys. Acta, 280, 290-296.
[Vinggaard 1995] Vinggaard, A.M.; Hansen, H.S. Characterization and partial purification of phospholipase D from human placenta (1995), Biochim. Biophys. Acta, 1258, 169-176.
[Abousalham 1995] Abousalham, A.; Teissere, M.; Gardies, A.M.; Verger, R.; Noat, G. Phospholipase D from soybean (Glycine max L.) suspension-cultured cells: purification, structural and enzymatic properties (1995), Plant Cell Physiol., 36, 989-996.
[Abousalham 1993] Abousalham, A.; Riviere, M.; Teissere, M.; Verger, R. Improved purification and biochemical characterization of phospholipase D from cabbage (1993), Biochim. Biophys. Acta, 1158, 1-7.
[Ueki 1995] Ueki, J.; Morioka, S.; Komari, T.; Kumashiro, T. Purification and characterization of phospholipase D (PLD) from rice (Oryza sativa L.) and cloning of cDNA for PLD from rice and maize (Zea mays L.) (1995), Plant Cell Physiol., 36, 903-914.
[Okamura 1994] Okamura, S.; Yamashita, S. Purification and characterization of phosphatidylcholine phospholipase D from pig lung (1994), J. Biol. Chem., 269, 31207-31213.
[Salvador 1998] Salvador, G.A.; Giusto, N.M. Characterization of phospholipase D activity in bovine photoreceptor membranes (1998), Lipids, 33, 853-860.
[Ogino 1999] Ogino, C.; Negi, Y.; Matsumiya, T.; Nakaoka, K.; Kondo, A.; Kuroda, S.; Tokuyama, S.; Kikkawa, U.; Yamane, T.; Fukuda, H. Purification, characterization, and sequence determination of phospholipase D secreted by Streptoverticillium cinnamoneum (1999), J. Biochem., 125, 263-269.
[Shimbo 1993] Shimbo, K.; Iwasaki,Y.; Yamane, T.; Ina,K. Purification and properties of phospholipase D from Streptomyces antibioticus (1993), Biosci. Biotechnol. Biochem., 57, 1946-1948.
[Novotna 1999] Novotna, Z.; Kas, J.; Daussant, J.; Sajdok, J.; Valentova, O. Purification and characterisation of rape seed phospholipase D (1999), Plant Physiol. Biochem., 37, 531-537.
[Ueda 2001] Ueda, N.; Liu, Q.; Yamanaka, K. Marked activation of the N-acylphosphatidylethanolamine-hydrolyzing phosphodiesterase by divalent cations (2001), Biochim. Biophys. Acta, 1532, 121-127.
[Virto 2000] Virto, C.; Svensson, I.; Adlercreutz, P. Hydrolytic and transphosphatidylation activities of phospholipase D from Savoy cabbage towards lysophosphatidylcholine (2000), Chem. Phys. Lipids, 106, 41-51.
[El Kirat 2002] El Kirat, K.; Besson, F.; Prigent, A.F.; Chauvet, J.P.; Roux, B. Role of calcium and membrane organization on phospholipase D localization and activity. Competition between a soluble and an insoluble substrate (2002), J. Biol. Chem., 277, 21231-21236.
[El Maarouf 2000] El Maarouf, H.; Carriere, F.; Riviere, M.; Abousalham, A. Functional expression in insect cells, one-step purification and characterization of a recombinant phospholipase D from cowpea (Vigna unguiculata L. Walp) (2000), Protein Eng., 13, 811-817.
[Sharma 2001] Sharma, S.; Gupta, M.N. Purification of phospholipase D from Dacus carota by three-phase partitioning and its characterization (2001), Protein Expr. Purif., 21, 310-316.
[Yang 2003] Yang, H.; Roberts, M.F. Phosphohydrolase and transphosphatidylation reactions of two Streptomyces phospholipase D enzymes: Covalent versus noncovalent catalysis (2003), Protein Sci., 12, 2087-2098.
[Yang 2004] Yang, H.; Roberts, M.F. Expression and characterization of a heterodimer of Streptomyces chromofuscus phospholipase D (2004), Biochim. Biophys. Acta, 1703, 43-51.
[Lerchner 2005] Lerchner, A.; Mansfeld, J.; Schaeffner, I.; Schoeps, R.; Beer, H.K.; Ulbrich-Hofmann, R. Two highly homologous phospholipase D isoenzymes from Papaver somniferum L. with different transphosphatidylation potential (2005), Biochim. Biophys. Acta, 1737, 94-101.
[Uesugi 2005] Uesugi, Y.; Mori, K.; Arima, J.; Iwabuchi, M.; Hatanaka, T. Recognition of phospholipids in Streptomyces phospholipase D (2005), J. Biol. Chem., 280, 26143-26151.
[Henage 2006] Henage, L.G.; Exton, J.H.; Brown, H.A. Kinetic analysis of a mammalian phospholipase D: Allosteric modulation by monomeric GTPases, protein kinase C, and polyphosphoinositides (2006), J. Biol. Chem., 281, 3408-3417.
[Nakazawa 2006] Nakazawa, Y.; Sato, H.; Uchino, M.; Takano, K. Purification, characterization and cloning of phospholipase D from peanut seeds (2006), Protein J., 25, 212-223.
[Simkhada 2007] Simkhada, J.R.; Cho, S.S.; Lee, H.J.; Yoo, J.C. Purification and biochemical properties of phospholipase D (PLD57) produced by Streptomyces sp. CS-57 (2007), Arch. Pharm. Res., 30, 1302-1308.
[Tsuruta 2007] Tsuruta, H.; Hayashi, R.; Ohkawa, H.; Ohkatsu, N.; Morimoto, M.; Nishimoto, K.; Santou, S.; Aizono, Y. Characterisitics and gene cloning of phospholipase D of the psychrophile, Shewanella sp. (2007), Biosci. Biotechnol. Biochem., 71, 2534-2542.
[Stumpe 2007] Stumpe, S.; Koenig, S.; Ulbrich-Hofmann, R. Insights into the structure of plant alpha-type phospholipase D (2007), FEBS J., 274, 2630-2640.
[Khatoon 2007] Khatoon, H.; Talat, S.; Younus, H. Identification and partial characterization of a highly active and stable phospholipase D from Brassica juncea seeds (2007), Int. J. Biol. Macromol., 40, 232-236.
[Wang 2006] Wang, J.; Okamoto, Y.; Morishita, J.; Tsuboi, K.; Miyatake, A.; Ueda, N. Functional analysis of the purified anandamide-generating phospholipase D as a member of the metallo-beta-lactamase family (2006), J. Biol. Chem., 281, 12325-12335.
[Profotova 2006] Profotova, B.; Burketova, L.; Novotna, Z.; Martinec, J.; Valentova, O. Involvement of phospholipases C and D in early response to SAR and ISR inducers in Brassica napus plants (2006), Plant Physiol. Biochem., 44, 143-151.
[Ben Ali 2007] Ben Ali, Y.; Carriere, F.; Abousalham, A. High-level constitutive expression in Pichia pastoris and one-step purification of phospholipase D from cowpea (Vigna unguiculata L. Walp) (2007), Protein Expr. Purif., 51, 162-169.
[Lewis 2009] Lewis, J.A.; Scott, S.A.; Lavieri, R.; Buck, J.R.; Selvy, P.E.; Stoops, S.L.; Armstrong, M.D.; Brown, H.A.; Lindsley, C.W. Design and synthesis of isoform-selective phospholipase D (PLD) inhibitors. Part I: Impact of alternative halogenated privileged structures for PLD1 specificity (2009), Bioorg. Med. Chem. Lett., 19, 1916-1920.
[Lavieri 2009] Lavieri, R.; Scott, S.A.; Lewis, J.A.; Selvy, P.E.; Armstrong, M.D.; Alex Brown, H.; Lindsley, C.W. Design and synthesis of isoform-selective phospholipase D (PLD) inhibitors. Part II. Identification of the 1,3,8-triazaspiro[4,5]decan-4-one privileged structure that engenders PLD2 selectivity (2009), Bioorg. Med. Chem. Lett., 19, 2240-2243.
[Simkhada 2009a] Simkhada, J.R.; Lee, H.J.; Jang, S.Y.; Kim, J.H.; Lee, H.C.; Sohng, J.K.; Yoo, J.C. A novel low molecular weight phospholipase D from Streptomyces sp. CS684 (2009), Biores. Technol., 100, 1388-1393.
[Simkhada 2009b] Simkhada, J.R.; Lee, H.J.; Jang, S.Y.; Cho, S.S.; Park, E.J.; Sohng, J.K.; Yoo, J.C. A novel alkalo- and thermostable phospholipase D from Streptomyces olivochromogenes (2009), Biotechnol. Lett., 31, 429-435.
[Dippe 2008] Dippe, M.; Mrestani-Klaus, C.; Schierhorn, A.; Ulbrich-Hofmann, R. Phospholipase D-catalyzed synthesis of new phospholipids with polar head groups (2008), Chem. Phys. Lipids, 152, 71-77.
[Masayama 2008] Masayama, A.; Takahashi, T.; Tsukada, K.; Nishikawa, S.; Takahashi, R.; Adachi, M.; Koga, K.; Suzuki, A.; Yamane, T.; Nakano, H.; Iwasaki, Y. Streptomyces phospholipase D mutants with altered substrate specificity capable of phosphatidylinositol synthesis (2008), ChemBioChem, 9, 974-981.
[Lee 2009a] Lee, J.S.; Bat-Ochir, M.; Demirev, A.V.; Nam, D.H. Molecular cloning of the phospholipase D gene from Streptomyces sp. YU100 and its expression in Escherichia coli (2009), J. Microbiol., 47, 116-122.
[Dippe 2009a] Dippe, M.; Ulbrich-Hofmann, R. Substrate specificity in phospholipid transformations by plant phospholipase D isoenzymes (2009), Phytochemistry, 70, 361-365.
[Masayama 2009] Masayama, A.; Tsukada, K.; Ikeda, C.; Nakano, H.; Iwasaki, Y. Isolation of phospholipase D mutants having phosphatidylinositol-synthesizing activity with positional specificity on myo-inositol (2009), ChemBioChem, 10, 559-564.
[Mander 2009] Mander, P.; Simkhada, J.R.; Cho, S.S.; Park, S.J.; Choi, H.S.; Lee, H.C.; Sohng, J.K.; Yoo, J.C. A novel Ca2+-dependent phospholipase D from Streptomyces tendae, possessing only hydrolytic activity (2009), Arch. Pharm. Res., 32, 1461-1467.
[Morasso 2009] Morasso, C.; Bellini, T.; Monti, D.; Bassi, M.; Prosperi, D.; Riva, S. Dispersed phantom scatterer technique reveals subtle differences in substrate recognition by phospholipase D inactive mutants (2009), ChemBioChem, 10, 639-644.
[Nakazawa 2009] Nakazawa, Y.; Uchino, M.; Sagane, Y.; Sato, H.; Takano, K. Isolation and characterization of actinomycetes strains that produce phospholipase D having high transphosphatidylation activity (2009), Microbiol. Res., 164, 43-48.
[Steinhour 2008] Steinhour, E.; Sherwani, S.I.; Mazerik, J.N.; Ciapala, V.; O'Connor Butler, E.; Cruff, J.P.; Magalang, U.; Parthasarathy, S.; Sen, C.K.; Marsh, C.B.; Kuppusamy, P.; Parinandi, N.L. Redox-active antioxidant modulation of lipid signaling in vascular endothelial cells: vitamin C induces activation of phospholipase D through phospholipase A2, lipoxygenase, and cyclooxygenase (2008), Mol. Cell. Biochem., 315, 97-112.
[Yoon 2009] Yoon, S.H.; Min, d.o..S.; Bae, Y.S. Over-expression of phospholipase D isozymes down-regulates protein kinase CKII activity via proteasome-dependent CKIIbeta degradation in NIH3T3 cells (2009), Mol. Cells, 27, 299-305.
[Brandenburg 2008] Brandenburg, L.O.; Konrad, M.; Wruck, C.; Koch, T.; Pufe, T.; Lucius, R. Involvement of formyl-peptide-receptor-like-1 and phospholipase D in the internalization and signal transduction of amyloid beta 1-42 in glial cells (2008), Neuroscience, 156, 266-276.
[Lavieri 2010] Lavieri, R.R.; Scott, S.A.; Selvy, P.E.; Kim, K.; Jadhav, S.; Morrison, R.D.; Daniels, J.S.; Brown, H.A.; Lindsley, C.W. Design, synthesis, and biological evaluation of halogenated N-(2-(4-oxo-1-phenyl-1,3,8-triazaspiro[4.5]decan-8-yl)ethyl)benzamides: discovery of an isoform-selective small molecule phospholipase D2 inhibitor (2010), J. Med. Chem., 53, 6706-6719.
[Abdelkafi 2011] Abdelkafi, S.; Abousalham, A. Kinetic study of sunflower phospholipase Dalpha: Interactions with micellar substrate, detergents and metals (2011), Plant Physiol. Biochem., 49, 752-757.
[Nakazawa 2010] Nakazawa, Y.; Sagane, Y.; Kikuchi, T.; Uchino, M.; Nagai, T.; Sato, H.; Toeda, K.; Takano, K. Purification, biochemical characterization, and cloning of phospholipase D from Streptomyces racemochromogenes strain 10-3 (2010), Protein J., 29, 598-608.
[Tanaka 2013] Tanaka, T.; Kida, T.; Imai, H.; Morishige, J.; Yamashita, R.; Matsuoka, H.; Uozumi, S.; Satouchi, K.; Nagano, M.; Tokumura, A. Identification of a sphingolipid-specific phospholipase D activity associated with the generation of phytoceramide-1-phosphate in cabbage leaves (2013), FEBS J., 280, 3797-3809.
[Damnjanovic 2012] Damnjanovic, J.; Takahashi, R.; Suzuki, A.; Nakano, H.; Iwasaki, Y. Improving thermostability of phosphatidylinositol-synthesizing Streptomyces phospholipase D (2012), Protein Eng. Des. Sel., 25, 415-424.
[Scott 2015] Scott, S.; Spencer, C.; OReilly, M.; Brown, K.; Lavieri, R.; Cho, C.; Jung, D.; Larock, R.; Brown, H.; Lindsley, C. Discovery of desketoraloxifene analogues as inhibitors of mammalian, Pseudomonas aeruginosa, and NAPE phospholipase D enzymes (2015), ACS Chem. Biol., 10, 421-432 .
[Spencer 2015] Spencer, C.; Brown, H.A. Biochemical characterization of a Pseudomonas aeruginosa phospholipase D (2015), Biochemistry, 54, 1208-1218 .
[Matsumoto 2015] Matsumoto, Y.; Sugimori, D. Substrate recognition mechanism of Streptomyces phospholipase D and enzymatic measurement of plasmalogen (2015), J. Biosci. Bioeng., 120, 372-379 .
[Li 2018] Li, B.; Duan, D.; Wang, J.; Li, H.; Zhang, X.; Zhao, B. Improving phospholipase D activity and selectivity by bio-imprinting-immobilization to produce phosphatidylglycerol (2018), J. Biotechnol., 281, 67-73 .
[Khatoon 2015] Khatoon, H.; Mansfeld, J.; Schierhorn, A.; Ulbrich-Hofmann, R. Purification, sequencing and characterization of phospholipase D from Indian mustard seeds (2015), Phytochemistry, 117, 65-75 .